a medium-chain fatty aldehyde + NADP(+) + H2O = a medium-chain fatty acid + NADPH + 2 H(+)
Rhea reaction RHEA:80815

Participants:
- a medium-chain fatty aldehyde [medium-chain fatty aldehyde]: CHEBI:142621; formula CHOR, charge 0; SMILES *C=O
- NADP(+) [NADP(3−)]: CHEBI:58349; formula C21H25N7O17P3, charge -3; SMILES NC(=O)c1ccc[n+]([C@@H]2O[C@H](COP(=O)([O-])OP(=O)([O-])OC[C@H]3O[C@@H](n4cnc5c(N)ncnc54)[C@H](OP(=O)([O-])[O-])[C@@H]3O)[C@@H](O)[C@H]2O)c1
- H2O [water]: CHEBI:15377; formula H2O, charge 0; SMILES O
- a medium-chain fatty acid [medium-chain fatty acid anion]: CHEBI:59558; formula CO2R, charge -1; SMILES *C(=O)[O-]
- NADPH [NADPH(4−)]: CHEBI:57783; formula C21H26N7O17P3, charge -4; SMILES NC(=O)C1=CN([C@@H]2O[C@H](COP(=O)([O-])OP(=O)([O-])OC[C@H]3O[C@@H](n4cnc5c(N)ncnc54)[C@H](OP(=O)([O-])[O-])[C@@H]3O)[C@@H](O)[C@H]2O)C=CC1
- 2 x H(+) [hydron]: CHEBI:15378; formula H, charge 1; SMILES [H+]
Reaction SMILES (left to right): *C([H])=O.NC(=O)C1=CC=C[N+]([C@@H]2O[C@H](COP(=O)([O-])OP(=O)([O-])OC[C@H]3O[C@@H](N4C=NC5=C4N=CN=C5N)[C@H](OP(=O)([O-])[O-])[C@@H]3O)[C@@H](O)[C@H]2O)=C1.[H]O[H]>>*C(=O)[O-].NC(=O)C1=CN([C@@H]2O[C@H](COP(=O)([O-])OP(=O)([O-])OC[C@H]3O[C@@H](N4C=NC5=C4N=CN=C5N)[C@H](OP(=O)([O-])[O-])[C@@H]3O)[C@@H](O)[C@H]2O)C=CC1.[H+].[H+]
Status: approved, chemically balanced.
Gene Ontology function: GO:0033721 aldehyde dehydrogenase (NADP+) activity
Specific form of: a fatty aldehyde + NADP(+) + H2O = a fatty acid + NADPH + 2 H(+) (RHEA:80823)
General form of 10 reaction(s):
- octanal + NADP(+) + H2O = octanoate + NADPH + 2 H(+) (RHEA:59904)
- hexanal + NADP(+) + H2O = hexanoate + NADPH + 2 H(+) (RHEA:59908)
- (E)-4-hydroxynon-2-enal + NADP(+) + H2O = (E)-4-hydroxynon-2-enoate + NADPH + 2 H(+) (RHEA:59912)
- (2E)-octenal + NADP(+) + H2O = (2E)-octenoate + NADPH + 2 H(+) (RHEA:59916)
- (E)-non-2-enal + NADP(+) + H2O = (E)-non-2-enoate + NADPH + 2 H(+) (RHEA:60692)
- (E)-hept-2-enal + NADP(+) + H2O = (E)-hept-2-enoate + NADPH + 2 H(+) (RHEA:60720)
- dodecanal + NADP(+) + H2O = dodecanoate + NADPH + 2 H(+) (RHEA:60724)
- nonanal + NADP(+) + H2O = nonanoate + NADPH + 2 H(+) (RHEA:80819)
- decanal + NADP(+) + H2O = decanoate + NADPH + 2 H(+) (RHEA:87475)
- (E)-hex-2-enal + NADP(+) + H2O = (E)-hex-2-enoate + NADPH + 2 H(+) (RHEA:87483)

Enzymes curated in Swiss-Prot (4 proteins, 4 organisms):
- Homo sapiens (Human): ALDH3B1, Aldehyde dehydrogenase family 3 member B1 (P43353; physiological direction left-to-right; experimental; PMID:17382292)
- Bos taurus (Bovine): ALDH3B1, Aldehyde dehydrogenase family 3 member B1 (Q1JPA0; physiological direction left-to-right; by similarity)
- Mus musculus (Mouse): Aldh3b1, Aldehyde dehydrogenase family 3 member B1 (Q80VQ0; physiological direction left-to-right; by similarity)
- Rattus norvegicus (Rat): Aldh3b1, Aldehyde dehydrogenase family 3 member B1 (Q5XI42; physiological direction left-to-right; by similarity)

Literature: PMID:17382292
